# 1-palmitoyl-2-acyl-sn-glycero-3-phosphocholine:lipid A in lipopolysaccharide palmitoyltransferase
KEGG reaction R11223

Equation
Palmitoylphosphatidylcholine + Hexa-acyl lipid A in lipopolysaccharide <=> 2-Acyl-sn-glycero-3-phosphocholine + Hepta-acyl lipid A in lipopolysaccharide

Compounds
  Palmitoylphosphatidylcholine (C03889, C25H49NO8PR)
  2-Acyl-sn-glycero-3-phosphocholine (C04233, C9H20NO7PR)
  Hexa-acyl lipid A in lipopolysaccharide (C21193, C94H177N2O25P2R)
  Hepta-acyl lipid A in lipopolysaccharide (C21194, C110H207N2O26P2R)

Substrate-product pairs
  Hexa-acyl lipid A in lipopolysaccharide / Hepta-acyl lipid A in lipopolysaccharide (RC00037)
  Palmitoylphosphatidylcholine / 2-Acyl-sn-glycero-3-phosphocholine (RC00041)

Enzymes
  lipid IVA palmitoyltransferase (EC 2.3.1.251)

Orthologs
  lipid IVA palmitoyltransferase (pagP, crcA, K12973): E. coli pagP

Cross-references
  RHEA: 46867
